Pathway figure: Hypoxia induces metabolic adaptations to prevent ROS related damage and maintain proliferation
Paper: Modeling tumor cell adaptations to hypoxia in multicellular tumor spheroids. Stephen Riffle, et al. J Exp Clin Cancer Res. 2017;36:102. PMC5543535, F3

Caption: Hypoxia induces metabolic adaptations to prevent ROS related damage and maintain proliferation. Under hypoxic conditions tumor cells experience elevated levels of ROS. To mitigate the negative impact of ROS, tumor cells have been shown to increase glycogen stores which are later broken down into glucose-6-phosphate (Glucose-6-P) [49, 62]. Hypoxic cells increase flux through the pentose phosphate pathway which produces NADPH and Ribose-5-phosphate (Ribose-5-P). Ribose-5-P serves as a precursor for DNA nucleotides thus facilitating proliferation []. NADPH provides reducing equivalents that restore glutathione levels and neutralize ROS. NADPH is also generated through reductive carboxylation of α-ketoglutarate by Isocitrate Dehydrogenase proteins [, ]. Following oxygen deprivation, glutamine is metabolized to form glutamate and subsequently α-ketoglutarate []. The formation of citrate by IDH proteins has been shown to increase lipogenesis and facilitate proliferation []
